N-Acetyl-D-glucosaminylphosphatidylinositol (cpd11839) in ModelSEED biochemistry

formula C19H29NO18PR2, charge -1, mass 592.0; SMILES *C(=O)OCC(COP(=O)([O-])O[C@@H]1[C@H](O)[C@H](O)[C@@H](O)[C@H](O)[C@H]1O[C@H]1O[C@H](CO)[C@@H](O)[C@H](O)[C@H]1NC(C)=O)OC(*)=O

Synonyms: 6-(N-Acetyl-alpha-D-glucosaminyl)-1-phosphatidyl-1D-myo-inositol

KEGG C01288

Formed in:
- UDP-N-acetylglucosamine + 1-Phosphatidyl-myo-inositol <=> UDP + H+ + N-Acetyl-D-glucosaminylphosphatidylinositol (rxn06209, EC 2.4.1.198)
- UDP-N-acetylglucosamine + Phosphatidylinositol <=> UDP + H+ + N-Acetyl-D-glucosaminylphosphatidylinositol (rxn39349)
Consumed in:
- H2O + N-Acetyl-D-glucosaminylphosphatidylinositol <=> Acetate + D-Glucosaminylphosphatidylinositol (rxn06392, EC 3.5.1.89)